BBC1 (SGD:S000003557)
Organism: Saccharomyces cerevisiae S288C
Type: Gene Ontology causal activity model

Annotated activities:
- BBC1 acts in actin cytoskeleton organization [genetic interaction: PMID 11901111]
Other statements:
- BBC1 (located in actin cortical patch) [direct assay: PMID 11743162]